Potential RNA/ Ribosome-binding proteins

Organism: Bacillus subtilis 168
Source: SubtiWiki functional category

Genes and their functions:
- khpA (BSU_16000): unknown
- yabR (BSU_00630): unknown
- ylbN (BSU_15070): accumulation of 23S rRNA
- yqeY (BSU_25400): unknown
- yrzB (BSU_27380): unknown
- ytpR (BSU_29820): unknown
- yugI (BSU_31390): unknown

Parent categories: Groups of genes > Strongly expressed understudied proteins
